# Drug Groups (part 2 of 10)
KEGG BRITE hierarchy br08330

Antiviral:
    DG02404 Bictegravir
      D10909 Bictegravir
      D10910 Bictegravir sodium
  D02499 Enfuvirtide
  D06670 Maraviroc
  D10708 Fostemsavir tromethamine
  DG03165 Lenacapavir
    D12161 Lenacapavir
    D12162 Lenacapavir sodium
  D07507 Zidovudine and lamivudine
  D08775 Abacavir sulfate and lamivudine
  D02297 Emtricitabine and tenofovir disoproxil
  D10838 Abacavir, lamivudine and zidovudine
  D11521 Lamivudine, nevirapine and zidovudine
  D10851 Efavirenz, emtricitabine and tenofovir disoproxil
  D10571 Rilpivirine hydrochloride, tenofovir disoproxil fumarate and emtricitabine
  D10756 Elvitegravir, cobicistat, emtricitabine and tenofovir disoproxil
  D11392 Efavirenz, lamivudine and tenofovir disoproxil fumarate
  D11395 Lamivudine and tenofovir disoproxil
  D10600 Dolutegravir, abacavir and lamivudine
  D10832 Darunavir and cobicistat
  D10753 Atazanavir and cobicistat
  D10754 Lamivudine and raltegravir
  D10835 Emtricitabine and tenofovir alafenamide
  D10755 Elvitegravir, cobicistat, emtricitabine and tenofovir alafenamide
  D10836 Emtricitabine, rilpivirine and tenofovir alafenamide
  D11039 Bictegravir, emtricitabine and tenofovir alafenamide
  D11282 Dolutegravir sodium and rilpivirine hydrochloride
  D11382 Darunavir, cobicistat, emtricitabine and tenofovir alafenamide
  D11396 Doravirine, lamivudine and tenofovir disoproxil
  D11522 Dolutegravir and lamivudine
  D13020 Labuvirtide
DG03198 Anti-HCV agent
  DG02001 HCV NS3/4A protease inhibitor
    D09012 Telaprevir
    D08876 Boceprevir
    D10462 Faldaprevir sodium
    DG01246 Simeprevir
      D10081 Simeprevir
      D10469 Simeprevir sodium
    D10093 Asunaprevir
    DG03051 Grazoprevir
      D11565 Grazoprevir
      D10639 Grazoprevir
    D09644 Narlaprevir
    DG01815 Danoprevir
      D09884 Danoprevir
      D09885 Danoprevir sodium
    DG01816 Deldeprevir
      D10393 Deldeprevir
      D10394 Deldeprevir sodium
    DG01820 Paritaprevir
      D10580 Paritaprevir
      D10597 Paritaprevir hydrate
    DG01983 Glecaprevir
      D10814 Glecaprevir
      D10815 Glecaprevir hydrate
    D03501 Ciluprevir
    D09987 Vaniprevir
    D10166 Sovaprevir
    D10408 Vedroprevir
    D10899 Voxilaprevir
  DG01999 HCV NS5A inhibitor
    DG01669 Daclatasvir
      D10065 Daclatasvir
      D10105 Daclatasvir dihydrochloride
    D10625 Elbasvir
    D12247 Coblopasvir
    DG03286 Ravidasvir
      D12744 Ravidasvir
      D12745 Ravidasvir hydrochloride
    DG01818 Ledipasvir
      D10442 Ledipasvir
      D10599 Ledipasvir acetonate
    DG01819 Ombitasvir
      D10576 Ombitasvir
      D10598 Ombitasvir hydrate
    D10665 Samatasvir
    D10806 Velpatasvir
    D10816 Pibrentasvir
    D11217 Ruzasvir
  DG02000 HCV NS5B polymerase inhibitor
    D00423 Ribavirin
    D10366 Sofosbuvir
    DG01886 Dasabuvir
      D10553 Dasabuvir
      D10581 Dasabuvir sodium hydrate
    DG01824 Beclabuvir
      D10610 Beclabuvir
      D10611 Beclabuvir hydrochloride
    DG01828 Deleobuvir
      D10554 Deleobuvir
      D10622 Deleobuvir sodium
    DG03210 Bemnifosbuvir
      D12255 Bemnifosbuvir
      D12260 Bemnifosbuvir sulfate
    D08951 Nesbuvir
    D09616 Filibuvir
    D09971 Tegobuvir
    D10165 Setrobuvir
    D10425 Lomibuvir
    D10996 Uprifosbuvir
    D10477 Mericitabine
  DG01962 alpha-Glucosidase inhibitor, antiviral
    D03433 Celgosivir hydrochloride
  D10578 Ledipasvir and sofosbuvir
  D10582 Dasabuvir, ombitasvir, paritaprevir and ritonavir
  D10745 Ombitasvir, paritaprevir and ritonavir
  D10778 Elbasvir and grazoprevir
  D10827 Sofosbuvir and velpatasvir
  D10900 Sofosbuvir, velpatasvir and voxilaprevir
  D11014 Glecaprevir and pibrentasvir
  D10882 Daclatasvir, asunaprevir and beclabuvir
DG03174 Anti-SARS-CoV-2 agent
  DG03347 COVID 3CL protease inhibitor
    DG03269 Ensitrelvir
      D12619 Ensitrelvir
      D12353 Ensitrelvir fumarate
    D12269 Nirmatrelvir and ritonavir
    DG03293 Olgotrelvir
      D12777 Olgotrelvir
      D12778 Olgotrelvir sodium
    D12172 Lufotrelvir
    D12244 Nirmatrelvir
    D12522 Pomotrelvir
    D12726 Ibuzatrelvir
    D13030 Zevotrelvir
  D11472 Remdesivir
  D11943 Molnupiravir
  D12262 Tixagevimab and cilgavimab
  D12014 Sotrovimab
  D12241 Regdanvimab
  D12142 Casirivimab and imdevimab
  D12974 Sipavibart
  D11936 Bamlanivimab
  D11944 Etesevimab
  D12174 Bebtelovimab
  DG03210 Bemnifosbuvir
    D12255 Bemnifosbuvir
    D12260 Bemnifosbuvir sulfate
  D11938 Casirivimab
  D11939 Imdevimab
  D11993 Tixagevimab
  D11994 Cilgavimab
  D12199 Plutavimab
  D12254 Amubarvimab
  D12267 Romlusevimab
  D12302 Beludavimab
  D12322 Crexavibart
  D12325 Ogalvibart
  D12389 Adintrevimab
  D12406 Ensovibep
  D12470 Gorivitug
  D12776 Obeldesivir
  D12876 Pemivibart
DG03172 COVID-19 vaccine
  D11971 Tozinameran
  D12114 Elasomeran
  D12610 Ufrenmeran
  D12115 COVID-19 vaccine (ChAdOx1-S [recombinant])
  D12129 COVID-19 vaccine (Ad26.COV2-S [recombinant])
  D12336 SARS-CoV-2 Spike glycoprotein vaccine antigen nvx-cov2373
  D12738 Zapomeran
DG03029 Anti-influenza virus agent
  DG02842 Neuraminidase inhibitor
    DG00664 Zanamivir
      D00902 Zanamivir
      D01937 Zanamivir hydrate
    DG00665 Oseltamivir
      D08306 Oseltamivir
      D00900 Oseltamivir phosphate
    D03829 Peramivir
    DG01201 Laninamivir
      D09410 Laninamivir
      D09547 Laninamivir octanoate hydrate
  DG02962 Baloxavir
    D11278 Baloxavir
    D11021 Baloxavir marboxil
  D09537 Favipiravir
  DG02841 Viral uncoating inhibitor
    DG00650 Rimantadine
      D08483 Rimantadine
      D00901 Rimantadine hydrochloride
    DG00860 Amantadine
      D07441 Amantadine
      D00777 Amantadine hydrochloride
DG02840 Anti-herpesvirus agent
  DG00406 Aciclovir
    D00222 Acyclovir
    D02764 Acyclovir sodium
  D00342 Idoxuridine
  DG00645 Vidarabine
    D06298 Vidarabine
    D00406 Vidarabine
    D06299 Vidarabine phosphate
    D06300 Vidarabine sodium phosphate
  DG00646 Ganciclovir
    D00333 Ganciclovir
    D04301 Ganciclovir sodium
  D00317 Famciclovir
  DG00647 Valaciclovir
    D08664 Valaciclovir
    D00398 Valacyclovir hydrochloride
    D10518 Valaciclovir hydrochloride hydrate
  DG00408 Penciclovir
    D05407 Penciclovir
    D02124 Penciclovir sodium
  D07249 Brivudine
  D04254 Fosfonet sodium
  D03956 Edoxudine
DG01937 Anti-cytomegalovirus agent
  DG00646 Ganciclovir
    D00333 Ganciclovir
    D04301 Ganciclovir sodium
  DG00648 Cidofovir
    C06909 Cidofovir
    D00273 Cidofovir
  DG00649 Valganciclovir
    D02495 Valganciclovir
    D03256 Valganciclovir hydrochloride
  DG00651 Foscarnet
    C06456 Phosphonoformate
    D00579 Foscarnet sodium
    D02267 Foscarnet sodium hydrate
  D04859 Maribavir
  D10801 Letermovir
  DG01125 Fomivirsen
    D07989 Fomivirsen
    D02736 Fomivirsen sodium

Antifungal:
DG01883 Imidazole antifungal
  D00282 Clotrimazole
  DG00004 Miconazole
    D00416 Miconazole
    D00882 Miconazole nitrate
  DG00363 Econazole
    D03936 Econazole
    D00881 Econazole nitrate
  DG00364 Chlormidazole
    D02557 Chlormidazole
    D07676 Chlormidazole hydrochloride
  DG00365 Isoconazole
    D04624 Isoconazole
    D01480 Isoconazole nitrate
  D00372 Thiabendazole
  D00890 Tioconazole
  D00351 Ketoconazole
  DG00366 Sulconazole
    D08535 Sulconazole
    D00886 Sulconazole nitrate
  D01775 Bifonazole
  DG00367 Oxiconazole
    D08313 Oxiconazole
    D00885 Oxiconazole nitrate
  DG00368 Fenticonazole
    D02582 Fenticonazole
    D02583 Fenticonazole nitrate
  DG00369 Omoconazole
    D08296 Omoconazole
    D01664 Omoconazole nitrate
  DG00370 Sertaconazole
    D06883 Sertaconazole
    D08510 Sertaconazole nitrate
  D07193 Flutrimazole
  DG00372 Eberconazole
    D07882 Eberconazole
    D07884 Eberconazole nitrate
  D01980 Luliconazole
  D01620 Neticonazole hydrochloride
  D01092 Lanoconazole
  DG00444 Butoconazole
    D07598 Butoconazole
    D00880 Butoconazole nitrate
  DG01297 Croconazole
    D07752 Croconazole
    D02169 Croconazole hydrochloride
  D02584 Aliconazole
  D03526 Cisconazole
  D03883 Doconazole
  D03997 Enilconazole
  D05268 Orconazole nitrate
  D05367 Parconazole hydrochloride
  D06373 Zinoconazole hydrochloride
DG01523 Triazole antifungal
  DG00371 Fluconazole
    D00322 Fluconazole
    D01429 Fosfluconazole
  D00350 Itraconazole
  D00578 Voriconazole
  D02555 Posaconazole
  D10750 Isavuconazole
  D11785 Oteseconazole
  D10021 Efinaconazole
  DG02844 Ravuconazole
    D02556 Ravuconazole (prop.INN)
    D10762 Fosravuconazole L-lysine ethanolate
  D00888 Terconazole
  D02585 Vibunazole
  D02586 Alteconazole
  D03023 Azaconazole
  D05800 Saperconazole
  D06630 Pramiconazole
  D09702 Albaconazole
  D12326 Opelconazole
DG01555 5-Nitrofuran antifungal
  D01050 Nifuratel
  D05163 Nifurmerone

Antiparasitic:
DG01884 Imidazole antiprotozoal
  DG00006 Metronidazole
    D00409 Metronidazole
    D05016 Metronidazole hydrochloride
    D05017 Metronidazole phosphate
    D08214 Metronidazole benzoate
  D01426 Tinidazole
  D05274 Ornidazole
  D03028 Azanidazole
  D07430 Propenidazole
  D07352 Nimorazole
  D07353 Secnidazole
  D02489 Benznidazole
  D11252 Fexinidazole
  D07855 Dimetridazole
  D03052 Bamnidazole
  D03408 Carnidazole
  D04213 Flunidazole
  D04608 Ipronidazole
  D05052 Misonidazole
  D05086 Moxnidazole
  D05752 Ronidazole
  D05966 Sulnidazole
DG01554 5-Nitrofuran antiprotozoal
  D01050 Nifuratel
  D00830 Furazolidone
  D00833 Nifurtimox
  D02507 Nihydrazone
  D02515 Nifuroxime
  D04714 Levofuraltadone
  D05165 Nifursemizone
  D05166 Nifursol
DG01932 Antifolate, antiprotozoal
  DG01018 Proguanil
    D08428 Proguanil
    D02487 Proguanil hydrochloride
  D02387 Cycloguanil pamoate
  D00488 Pyrimethamine
  D03771 Diaveridine

Antineoplastic:
DG01918 Tyrosine kinase inhibitor
  DG03161 BCR-ABL inhibitor
    DG00710 Imatinib
      D08066 Imatinib
      D01441 Imatinib mesylate
    DG00714 Dasatinib
      D03658 Dasatinib
      D06414 Dasatinib
      D12609 Dasatinib laurylsulfate
    DG00716 Nilotinib
      D08953 Nilotinib
      D06413 Nilotinib hydrochloride hydrate
      D12444 Nilotinib hydrochloride dihydrate
      D12854 Nilotinib laurylsulfate
      D13008 Nilotinib D-tartrate
      D13308 Nilotinib butanedisulfonate
    DG00718 Bosutinib
      D03252 Bosutinib
      D09728 Bosutinib hydrate
    DG00722 Ponatinib
      D09950 Ponatinib
      D09951 Ponatinib hydrochloride
    DG03004 Asciminib
      D11403 Asciminib
      D11404 Asciminib hydrochloride
    D11786 Vodobatinib
  DG01917 Receptor tyrosine kinase inhibitor
    DG03162 EGFR inhibitor
      D01977 Gefitinib
      DG00711 Erlotinib
        D07907 Erlotinib
        D04023 Erlotinib hydrochloride
      DG00717 Afatinib
        D09724 Afatinib
        D09733 Afatinib dimaleate
      D10766 Osimertinib mesylate
      D10858 Rociletinib
      DG02916 Olmutinib
        D10859 Olmutinib
        D11115 Olmutinib hydrochloride
      DG01793 Dacomitinib
        D09883 Dacomitinib
        D10514 Dacomitinib
      D11251 Icotinib
      DG03205 Lazertinib
        D11980 Lazertinib
        D12245 Lazertinib mesylate
      DG03209 Aumolertinib
        D12258 Aumolertinib
        D12259 Aumolertinib mesylate
      D13235 Mifanertinib
      D03455 Cetuximab
      D05350 Panitumumab
      D10018 Necitumumab
      D11894 Amivantamab
      D13229 Amivantamab and vorhyaluronidase alfa (genetical recombination)
      D12457 Tuxobertinib
      D12506 Sunvozertinib
      D12730 Tigozertinib
      D12859 Pebezertinib
      D13062 Zipalertinib
    DG03158 HER2 inhibitor
      DG00715 Lapatinib
        D08108 Lapatinib
        D04024 Lapatinib ditosylate
      DG02303 Neratinib
        D08950 Neratinib
        D10898 Neratinib maleate
      DG03240 Tucatinib
        D11141 Tucatinib
        D12442 Tucatinib ethanolate
      D03257 Trastuzumab
      D11560 Trastuzumab and hyaluronidase
      D05446 Pertuzumab
      D09980 Trastuzumab emtansine
      D11529 Trastuzumab deruxtecan
      D11375 Trastuzumab duocarmazine
      D10446 Margetuximab
      DG03196 Poziotinib
        D12229 Poziotinib
        D12230 Poziotinib hydrochloride
      D06610 Lapuleucel-T
      D10344 Nelipepimut-S
      D12978 Trastuzumab pamirtecan
      D12988 Disitamab
    DG03203 VEGFR inhibitor
      D03218 Axitinib
      DG01360 Cediranib
        D08881 Cediranib
        D08883 Cediranib maleate
      DG01375 Tivozanib
        D09683 Tivozanib
        D10190 Tivozanib hydrochloride
    DG03208 FGFR inhibitor
      D10927 Erdafitinib
      D11417 Pemigatinib
      DG03062 Infigratinib
        D11589 Infigratinib
        D11611 Infigratinib phosphate
      D11725 Futibatinib
      D13029 Bemarituzumab
      DG03245 Lirafugratinib
        D12455 Lirafugratinib
        D12456 Lirafugratinib hydrochloride
    DG03148 Mobocertinib
      D12001 Mobocertinib
      D11969 Mobocertinib succinate
    DG03322 Firmonertinib
      D12956 Firmonertinib
      D12957 Firmonertinib mesylate
    D12879 Zongertinib
    DG03348 Sevabertinib
      D13098 Sevabertinib
      D13116 Sevabertinib hydrate
    D11977 Fruquintinib
    DG02966 Rivoceranib
      D11288 Rivoceranib
      D11289 Rivoceranib mesylate
    DG03087 Tepotinib
      D11717 Tepotinib
      D11073 Tepotinib hydrochloride
    D11139 Savolitinib
    DG00712 Sunitinib
      D08552 Sunitinib
      D06402 Sunitinib malate
    D05380 Pazopanib hydrochloride
    D06407 Vandetanib
    DG00720 Regorafenib
      D10138 Regorafenib
      D10137 Regorafenib hydrate
    D10229 Masitinib
    DG01670 Cabozantinib
      D10062 Cabozantinib
      D10095 Cabozantinib s-malate
      D13256 Cabozantinib laurylsulfate
    DG01362 Lenvatinib
      D09919 Lenvatinib
      D09920 Lenvatinib mesylate
    D05029 Midostaurin
    DG01364 Quizartinib
      D09955 Quizartinib
      D09956 Quizartinib dihydrochloride
    DG01948 Gilteritinib
      D10709 Gilteritinib
      D10800 Gilteritinib fumarate
    DG02081 Capmatinib
      D10696 Capmatinib
      D10891 Capmatinib hydrochloride
    D11279 Avapritinib
    D11353 Ripretinib
    DG03045 Sitravatinib
      D11140 Sitravatinib
      D11541 Sitravatinib malate
    D11454 Repotrectinib
    DG03234 Tasurgratinib
      D12404 Tasurgratinib
      D12405 Tasurgratinib succinate
    D12705 Gumarontinib hydrate
    DG01262 Motesanib
      D06678 Motesanib
      D08947 Motesanib diphosphate
    DG01357 Varlitinib
      D09689 Varlitinib
      D09690 Varlitinib tosylate
    DG01361 Crenolanib
      D10102 Crenolanib
      D10103 Crenolanib besylate
    DG01363 Toceranib
      D08503 Toceranib
      D08544 Toceranib phosphate
    DG01367 Golvatinib
      D10224 Golvatinib
      D10465 Golvatinib tartrate
    DG01373 Brivanib
      D09589 Brivanib
      D08878 Brivanib alaninate
    DG03015 Nazartinib
      D11430 Nazartinib
      D11434 Nazartinib mesylate
    DG03093 Dubermatinib
      D11732 Dubermatinib
      D11733 Dubermatinib tartrate
    DG03101 Tesevatinib
      D11772 Tesevatinib
      D11773 Tesevatinib tosylate
    DG03112 Naquotinib
      D10958 Naquotinib
      D10886 Naquotinib mesylate
    DG03273 Zanzalintinib
      D12650 Zanzalintinib
      D12651 Zanzalintinib fumarate
    D03350 Canertinib dihydrochloride
    D04025 Mubritinib
    D04696 Lestaurtinib
    D05399 Pelitinib
    D05819 Semaxanib
    D06005 Tandutinib
    D06285 Vatalanib
    D08907 Dovitinib lactate
    D09618 Foretinib
    D09635 Linifanib
    D09945 Pegdinetanib
    D10173 Tivantinib
    D10862 Altiratinib
    D11136 Glesatinib
    D11368 Mavelertinib
    D11438 Bemcentinib
    D11461 Derazantinib hydrochloride
    D11737 Fisogatinib
    D12002 Seralutinib
    D12053 Vebreltinib
    D12271 Batiraxcept
    D12540 Briquilimab
    D12557 Elzovantinib
    D12600 Bezuclastinib
    D13058 Migaldendranib
    D13203 Vepugratinib
    D13300 Silevertinib
  DG03136 ALK inhibitor
    D09731 Crizotinib
    D10551 Ceritinib
    DG01625 Alectinib
      D10542 Alectinib
      D10450 Alectinib hydrochloride
    D10866 Brigatinib
    D11012 Lorlatinib
    DG02996 Ensartinib
      D11346 Ensartinib
      D11356 Ensartinib hydrochloride
    D13079 Neladalkib
  DG02022 BTK inhibitor
    D10223 Ibrutinib
    DG03089 Acalabrutinib
      D10893 Acalabrutinib
      D11720 Acalabrutinib maleate
      D12704 Acalabrutinib maleate hydrate
    D11422 Zanubrutinib
    D12160 Orelabrutinib
    D12050 Pirtobrutinib
    DG03266 Tirabrutinib
      D12594 Tirabrutinib
      D11070 Tirabrutinib hydrochloride
    D12285 Remibrutinib
    D12213 Tolebrutinib
    D11873 Rilzabrutinib
    DG01863 Spebrutinib
      D10730 Spebrutinib
      D10731 Spebrutinib besylate
    DG03023 Vecabrutinib
      D11428 Vecabrutinib
      D11502 Vecabrutinib succinate
    DG03356 Docirbrutinib
      D13142 Docirbrutinib
      D13143 Docirbrutinib mesylate
    D11457 Fenebrutinib
    D11478 Branebrutinib
    D12158 Elsubrutinib
    D12383 Edralbrutinib
    D12467 Evobrutinib
    D12489 Atuzabrutinib
    D12504 Nemtabrutinib
    D13261 Corubrutinib
    D13277 Flixebrutinib
  D11768 Pacritinib
  DG00713 Sorafenib
    D08524 Sorafenib
    D06272 Sorafenib tosylate
  DG01374 Nintedanib
    D10481 Nintedanib
    D10396 Nintedanib esylate
  DG02923 Larotrectinib
    D11137 Larotrectinib
    D11138 Larotrectinib sulfate
  D10926 Entrectinib
  D11713 Selpercatinib
  DG03223 Pralsetinib
    D11712 Pralsetinib
    D12354 Pralsetinib hydrate
  DG01419 Fostamatinib
    D09347 Fostamatinib
    D09348 Fostamatinib disodium
  DG03226 Taletrectinib
    D12363 Taletrectinib
    D12364 Taletrectinib adipate
  DG01365 Tozasertib
    D08279 Tozasertib
    D08344 Tozasertib lactate
  DG01368 Rebastinib
    D10334 Rebastinib
    D10399 Rebastinib Tosylate
  DG01418 Saracatinib
    D09664 Saracatinib
    D09665 Saracatinib difumarate
  DG01827 Defactinib
    D10618 Defactinib
    D10619 Defactinib hydrochloride
  DG01916 Amuvatinib
    D09864 Amuvatinib
    D09865 Amuvatinib hydrochloride
  DG03080 Gusacitinib
    D11676 Gusacitinib
    D11677 Gusacitinib hydrochloride
  DG03221 Zeteletinib
    D12330 Zeteletinib
    D12331 Zeteletinib adipate
  DG03258 Catequentinib
    D12526 Catequentinib
    D12537 Catequentinib hydrochloride
  DG03300 Risvodetinib
    D12828 Risvodetinib
    D12829 Risvodetinib succinate
  DG03321 Sovleplenib
    D12953 Sovleplenib
    D12954 Sovleplenib acetate
  DG03380 Narmafotinib
    D13306 Narmafotinib
    D13307 Narmafotinib tartrate
  D10202 Bafetinib
  D11209 Entospletinib
  D12476 Tuspetinib
  D12559 Enbezotinib
  D12831 Naporafenib
  D12899 Zidesamtinib
  D13253 Birelentinib
DG03159 BRAF inhibitor
  D09996 Vemurafenib
  DG00721 Dabrafenib
    D10064 Dabrafenib
    D10104 Dabrafenib mesylate
  D11053 Encorafenib
  D12947 Claturafenib
  D13174 Mosperafenib
  D13204 Plixorafenib
DG03137 MEK inhibitor
  DG00723 Trametinib
    D10175 Trametinib
    D10176 Trametinib dimethyl sulfoxide
  DG01825 Cobimetinib
    D10405 Cobimetinib
    D10615 Cobimetinib fumarate
  D10604 Binimetinib
  DG01414 Selumetinib
    D09666 Selumetinib
    D10024 Selumetinib sulfate
  D11675 Mirdametinib
  D13236 Tunlametinib
  DG01410 Pimasertib
    D10426 Pimasertib
    D10486 Pimasertib hydrochloride
  DG03255 Avutometinib
    D12515 Avutometinib
    D12534 Avutometinib potassium
  D13039 Nedometinib
  D13097 Polfurmetinib
DG03138 CDK inhibitor
  DG01831 Palbociclib
    D10372 Palbociclib
    D10652 Palbociclib isethionate
  DG02084 Ribociclib
    D10883 Ribociclib
    D10979 Ribociclib succinate
  D10688 Abemaciclib
  D11130 Trilaciclib
  DG02041 Alvocidib
    D09868 Alvocidib
    D02880 Alvocidib hydrochloride
  DG03058 Zotiraciclib
    D11599 Zotiraciclib
    D11600 Zotiraciclib citrate
  D09604 Dinaciclib
  D11455 Lerociclib
  D12525 Enitociclib
  D12601 Tegtociclib
  D12834 Atirmociclib
  D12868 Istisociclib
  D12946 Certociclib
  D13188 Tambiciclib
DG01597 mTOR inhibitor
  D06068 Temsirolimus
  D02714 Everolimus
  D08900 Ridaforolimus
  D00753 Sirolimus
  D06669 Zotarolimus
  D10076 Olcorolimus
  D11663 Onatasertib
DG03139 PI3K inhibitor
  D10560 Idelalisib
  DG01926 Copanlisib
    D10867 Copanlisib
    D10797 Copanlisib hydrochloride
    D10798 Copanlisib hydrochloride hydrate
  D11011 Alpelisib
  DG03073 Duvelisib
    D10555 Duvelisib
    D11658 Duvelisib hydrate
  DG03025 Parsaclisib
    D11437 Parsaclisib
    D11506 Parsaclisib hydrochloride
  DG02988 Umbralisib
    D11322 Umbralisib
    D11323 Umbralisib tosylate
  DG02927 Leniolisib
    D11158 Leniolisib
    D11159 Leniolisib phosphate
  D11942 Inavolisib
  DG01823 Buparlisib
    D10584 Buparlisib
    D10609 Buparlisib hydrochloride
  DG01826 Dactolisib
    D10552 Dactolisib
    D10616 Dactolisib tosylate
  DG02995 Nemiralisib
    D11267 Nemiralisib
    D11354 Nemiralisib succinate
  DG03302 Risovalisib
    D12836 Risovalisib
    D12837 Risovalisib mesilate hydrate
  D10189 Pictilisib
  D10543 Apitolisib
  D10635 Gedatolisib
  D10718 Omipalisib
  D10924 Dezapelisib
  D11440 Bimiralisib
  D11501 Samotolisib
  D11774 Taselisib
  D11896 Eganelisib
  D12009 Zandelisib
  D12514 Amdizalisib
  D13290 Tersolisib
DG02942 PARP inhibitor
  D09730 Olaparib
  DG03120 Niraparib
    D10140 Niraparib
    D11895 Niraparib tosylate
  DG01864 Rucaparib
    D10079 Rucaparib
    D10157 Rucaparib phosphate
    D10982 Rucaparib camsylate
  DG01865 Talazoparib
    D10732 Talazoparib
    D10733 Talazoparib tosylate
  D09692 Veliparib
  D11426 Pamiparib
  D13232 Senaparib
  D09913 Iniparib
  D12981 Saruparib
  D13285 Itareparib
DG03337 BCL-2 inhibitor
  D10679 Venetoclax
  DG03204 Navitoclax
    D09935 Navitoclax
    D09936 Navitoclax dihydrochloride
  D08954 Obatoclax mesylate
  D12883 Sonrotoclax
  D13082 Surzetoclax
DG02938 Immune checkpoint inhibitor
  D10316 Nivolumab
  D10574 Pembrolizumab
  D10808 Durvalumab
  D10817 Avelumab
  D10773 Atezolizumab
  D11108 Cemiplimab
  D11366 Dostarlimab
  D11487 Tislelizumab
  D11827 Retifanlimab
  D12750 Sugemalimab
  D12751 Serplulimab
  D12202 Toripalimab
  D13234 Camrelizumab
  D13233 Envafolimab
  D12839 Sasanlimab
  D04603 Ipilimumab
  D06657 Tremelimumab
  D12334 Nivolumab and relatlimab
  D10390 Pidilizumab
  D11350 Relatlimab
  D11482 Tiragolumab
  D11488 Cetrelimab
  D11532 Lodapolimab
  D11593 Etigilimab
  D11605 Spartalizumab
  D11643 Budigalimab
  D11747 Inbakicept
  D11795 Vibostolimab
  D11820 Balstilimab
  D11823 Zalifrelimab
  D11893 Bintrafusp alfa
  D11946 Cosibelimab
  D11948 Pacmilimab
  D12063 Zimberelimab
  D12119 Sintilimab
  D12143 Pimivalimab
  D12156 Ieramilimab
  D12186 Vudalimab
  D12190 Cadonilimab
  D12195 Izuralimab
  D12198 Penpulimab
  D12233 Quavonlimab
  D12283 Ociperlimab
  D12317 Bavunalimab
  D12332 Zeluvalimab
  D12347 Volrustomig
  D12348 Belrestotug
  D12349 Danburstotug
  D12367 Domvanalimab
  D12448 Botensilimab
  D12469 Favezelimab
  D12480 Tuparstobart
  D12561 Enristomig
  D12764 Rilvegostomig
  D12893 Zimistobart
  D12961 Tobemstomig
  D13000 Dargistotug
  D13005 Vilastobart
  D13064 Gotistobart
  D13247 Abazistobart
  D13270 Futermestotug
DG01566 Hedgehog signaling inhibitor
  D09992 Vismodegib
  DG01854 Sonidegib
    D10119 Sonidegib
    D10729 Sonidegib phosphate
  DG02912 Glasdegib
    D10636 Glasdegib
    D11107 Glasdegib maleate
  DG01274 Patidegib
    D10324 Patidegib
    D10325 Patidegib hydrochloride
  D10671 Taladegib
DG03134 Proteasome inhibitor
  DG03219 Bortezomib
    D03150 Bortezomib
    D12311 Bortezomib hydrate
  D08880 Carfilzomib
  DG01269 Ixazomib
    D10130 Ixazomib
    D10131 Ixazomib citrate
  D09640 Marizomib
  D10110 Delanzomib
  D10318 Oprozomib
DG03133 Histone deacetylase inhibitor
  D06320 Vorinostat
  D06637 Romidepsin
  DG01403 Panobinostat
    D10319 Panobinostat
    D10019 Panobinostat lactate
  D08870 Belinostat
  D09338 Entinostat
  D10993 Tucidinostat
  D13021 Resminostat
  DG03284 Givinostat
    D12742 Givinostat
    D12743 Givinostat hydrochloride
  DG01402 Abexinostat
    D10060 Abexinostat
    D10084 Abexinostat hydrochloride
  DG01407 Quisinostat
    D10321 Quisinostat
    D10322 Quisinostat hydrochloride
  D10977 Remetinostat
DG01500 Adenosine deaminase inhibitor
  D00155 Pentostatin
DG01585 Estrogen receptor antagonist
  DG01620 Tamoxifene-type antineoplastic
    DG00734 Tamoxifen
      D08559 Tamoxifen
      D00966 Tamoxifen citrate
    DG00735 Toremifene
      D08620 Toremifene
      D00967 Toremifene citrate
    DG01265 Droloxifene
      D03911 Droloxifene
      D03912 Droloxifene citrate
    D01853 Miproxifene phosphate
    D02758 Acolbifene hydrochloride
    D02993 Arzoxifene hydrochloride
    D04496 Idoxifene
    D05106 Nafoxidine hydrochloride
    D05192 Nitromifene citrate
    D06084 Tesmilifene hydrochloride
    D06245 Trioxifene mesylate
    D06551 Afimoxifene
    D09380 Sivifene
  D01161 Fulvestrant
  DG03078 Elacestrant
    D11671 Elacestrant
    D11672 Elacestrant hydrochloride
  DG01992 Enclomiphene
    D08910 Enclomiphene
    D10876 Enclomiphene citrate
  DG03177 Imlunestrant
    D12216 Imlunestrant
    D12217 Imlunestrant tosylate
  D01602 Mepitiostane
  D01265 Epitiostanol
  D12628 Vepdegestrant
  D12827 Palazestrant
DG01591 Androgen receptor antagonist
  DG01624 Flutamide-type antiandrogen
    D00586 Flutamide
    D00965 Nilutamide
    D00961 Bicalutamide
    D10218 Enzalutamide
    D11040 Apalutamide
    D11045 Darolutamide
    D12303 Deutenzalutamide
  DG01623 Steroid-type antiandrogen
    DG00475 Cyproterone
      D07766 Cyproterone
      D01368 Cyproterone acetate
    D09701 Abiraterone acetate
    D01329 Oxendolone
    D03079 Benorterone
    D06191 Topterone
    D06357 Zanoterone
    D10125 Galeterone
  D11451 Clascoterone
  DG00469 Chlormadinone
    D07670 Chlormadinone
    D01299 Chlormadinone acetate
  DG02935 Delmadinone
    D07783 Delmadinone
    D03675 Delmadinone acetate
  D03515 Cioteronel
  D03551 Clometherone
DG01596 Aromatase inhibitor
  D00574 Aminoglutethimide
  D07260 Formestane
  D00960 Anastrozole
  D00964 Letrozole
  D03786 Vorozole
  D00963 Exemestane
  DG01292 Fadrozole
    D07940 Fadrozole
    D02451 Fadrozole hydrochloride
    D03778 Fadrozole hydrochloride hydrate
  DG01293 Liarozole
    D03781 Liarozole fumarate
    D03784 Liarozole hydrochloride
  D00153 Testolactone
  D03749 Plomestane
DG01524 Triazole antineoplastic
  D00960 Anastrozole
  D00964 Letrozole
  D03786 Vorozole
DG01682 Anthracycline antineoplastic
  DG00696 Doxorubicin
    D03899 Doxorubicin
    D01275 Doxorubicin hydrochloride
  DG00697 Daunorubicin
    D07776 Daunorubicin
    D01264 Daunorubicin hydrochloride
    D10787 Daunorubicin citrate
  DG00698 Epirubicin
    D07901 Epirubicin
    D02214 Epirubicin hydrochloride
  DG00699 Aclarubicin
    D02756 Aclarubicin
    D01911 Aclarubicin hydrochloride
  D06386 Zorubicin hydrochloride
  DG00700 Idarubicin
    D08062 Idarubicin
    D01747 Idarubicin hydrochloride
  DG00702 Pirarubicin
    D01885 Pirarubicin
    D08386 Pirarubicin hydrochloride
  D02697 Valrubicin
  DG00703 Amrubicin
    D08854 Amrubicin
    D07100 Amrubicin hydrochloride
  DG00704 Pixantrone
    D05522 Pixantrone
    D09654 Pixantrone dimaleate
  DG01726 Aldoxorubicin
    D10383 Aldoxorubicin
    D10384 Aldoxorubicin Hydrochloride
  D03414 Carubicin hydrochloride
  D04067 Esorubicin hydrochloride
  D08871 Berubicin hydrochloride
DG01727 Anthraquinone antineoplastic
  DG00701 Mitoxantrone
    D08224 Mitoxantrone
    D02166 Mitoxantrone hydrochloride
  DG00704 Pixantrone
    D05522 Pixantrone
    D09654 Pixantrone dimaleate
  D02894 Ametantrone acetate
  D04685 Ledoxantrone trihydrochloride
  D04783 Losoxantrone hydrochloride
  D05510 Piroxantrone hydrochloride
  D06059 Teloxantrone hydrochloride
  D06190 Topixantrone
DG01965 Vinca alkaloid antineoplastic
  DG00689 Vinblastine
    D08675 Vinblastine
    D01068 Vinblastine sulfate
  DG00690 Vincristine
    D08679 Vincristine
    D02197 Vincristine sulfate
  DG00691 Vindesine
    D06304 Vindesine
    D01769 Vindesine sulfate
  DG00692 Vinorelbine
    D08680 Vinorelbine
    D01935 Vinorelbine tartrate
  D09032 Vinflunine ditartrate
  D10434 Vintafolide
  D06305 Vinepidine sulfate
  D06306 Vinglycinate sulfate
  D06307 Vinleurosine sulfate
  D06308 Vinrosidine sulfate
  D06309 Vinzolidine sulfate
DG01529 Topoisomerase inhibitor
  DG01526 Topoisomerase I inhibitor
    DG00725 Topotecan
      D08618 Topotecan
      D02168 Topotecan hydrochloride
    DG00726 Irinotecan
      D08086 Irinotecan
      D01061 Irinotecan hydrochloride
      D10642 Irinotecan sucrosofate
    DG01267 Etirinotecan pegol
      D10367 Etirinotecan pegol
      D10422 Etirinotecan pegol tetrahydrochloride
      D10427 Etirinotecan pegol tetratriflutate
    D03225 Belotecan hydrochloride
    D01432 Exatecan mesylate
    D03954 Edotecarin
    D04031 Rubitecan
    D04822 Lurtotecan dihydrochloride
    D05385 Pegamotecan
    D09327 Cositecan
    D09679 Tenifatecan
    D10464 Firtecan pegol
    D12919 Samrotecan
    D12977 Pamirtecan
    D13047 Brengitecan
    D13150 Tocentecan
    D13317 Pelitecan
  DG01527 Topoisomerase II inhibitor
    DG00693 Etoposide
      D00125 Etoposide
      D04107 Etoposide phosphate
    D02698 Teniposide
    DG00696 Doxorubicin
      D03899 Doxorubicin
      D01275 Doxorubicin hydrochloride
    DG00697 Daunorubicin
      D07776 Daunorubicin
      D01264 Daunorubicin hydrochloride
      D10787 Daunorubicin citrate
    DG00698 Epirubicin
      D07901 Epirubicin
      D02214 Epirubicin hydrochloride
    DG00700 Idarubicin
      D08062 Idarubicin
      D01747 Idarubicin hydrochloride
    DG00701 Mitoxantrone
      D08224 Mitoxantrone
      D02166 Mitoxantrone hydrochloride
    DG00702 Pirarubicin
      D01885 Pirarubicin
      D08386 Pirarubicin hydrochloride
    DG00703 Amrubicin
      D08854 Amrubicin
      D07100 Amrubicin hydrochloride
    DG00704 Pixantrone
      D05522 Pixantrone
      D09654 Pixantrone dimaleate
    D02321 Amsacrine
    D08024 Vosaroxin
    D01404 Sobuzoxane
    DG01268 Amonafide
      D10090 Amonafide
      D10091 Amonafide l-malate
    D03602 Crisnatol mesylate
    D04498 Idronoxil
    D04685 Ledoxantrone trihydrochloride
    D08871 Berubicin hydrochloride
    D08981 Quarfloxin
    D12844 Naxtarubicin
  DG00699 Aclarubicin
    D02756 Aclarubicin
    D01911 Aclarubicin hydrochloride
  D03977 Elsamitrucin
DG03328 Isocitrate dehydrogenase inhibitor
  DG02837 Enasidenib
    D10901 Enasidenib
    D11044 Enasidenib mesylate
  D11090 Ivosidenib
  D12483 Olutasidenib
  DG03113 Vorasidenib
    D11834 Vorasidenib
    D11835 Vorasidenib citrate
  DG03277 Crelosidenib
    D12708 Crelosidenib
    D12717 Crelosidenib gentisate
DG03327 Hypoxia-inducible factor-2 alpha inhibitor
  D11954 Belzutifan
  D13003 Imdatifan
  D13257 Casdatifan
DG03350 Thalidomide derivative
  D00754 Thalidomide
  DG00744 Lenalidomide
    D04687 Lenalidomide
    D09813 Lenalidomide hydrate
  D08976 Pomalidomide
  DG02921 Avadomide
    D11132 Avadomide
    D11133 Avadomide hydrochloride
  DG02922 Iberdomide
    D11134 Iberdomide
    D11135 Iberdomide hydrochloride
  DG03301 Golcadomide
    D12324 Golcadomide
    D12832 Golcadomide hydrochloride
  D05054 Mitindomide
  D12000 Mezigdomide
  D12858 Zelebrudomide
  D12933 Cemisidomide
DG02018 Antimetabolite
  DG01978 Folic acid analog
    DG01930 Dihydrofolate reductase inhibitor
      DG00681 Methotrexate
        D00142 Methotrexate
        D02115 Methotrexate sodium
      D05589 Pralatrexate
      DG01013 Trimetrexate
        D06238 Trimetrexate
        D06239 Trimetrexate glucuronate
      D03942 Edatrexate
      D02527 Aminopterin sodium
    D01064 Raltitrexed
    DG00682 Pemetrexed
      D07472 Pemetrexed
      D03828 Pemetrexed disodium
      D06503 Pemetrexed sodium hydrate
      D10596 Pemetrexed sodium hemipentahydrate
      D11352 Pemetrexed tromethamine
      D13147 Pemetrexed dipotassium heptahydrate
    D04766 Lometrexol sodium
    D05400 Pelitrexol
    D05999 Talotrexin ammonium
    D10803 Plevitrexed
  DG01958 Nucleic acid derivative, antineoplastic
    DG01439 Arabinofuranosyl type antineoplastic
      DG00685 Fludarabine
        D07966 Fludarabine
        D01907 Fludarabine phosphate
      D03546 Clofarabine
      D05134 Nelarabine
      DG00686 Cytarabine
        D00168 Cytarabine
        D03046 Cytarabine ocfosfate hydrate
        D03637 Cytarabine hydrochloride
      DG00688 Gemcitabine
        D02368 Gemcitabine
        D01155 Gemcitabine hydrochloride
        D10222 Gemcitabine elaidate
      D03665 Decitabine
      D01633 Enocitabine
      DG03244 Fostroxacitabine
        D12451 Fostroxacitabine bralpamide
        D12452 Fostroxacitabine bralpamide hydrochloride
      D01651 Ancitabine hydrochloride
      D04134 Fazarabine
      D04233 Flurocitabine
      D06100 Tezacitabine
      D06221 Triciribine phosphate
      D06255 Troxacitabine
      D09712 Elacytarabine
      D09722 Sapacitabine
      D12387 Fosgemcitabine palabenamide
    DG01935 Fluoropyrimidine antineoplastic
      DG00687 Fluorouracil
        D00584 Fluorouracil
        D07974 Fluorouracil sodium salt
      D01244 Tegafur
      D01784 Carmofur
      D01223 Capecitabine
      D04197 Floxuridine
      D01309 Doxifluridine
      D12388 Fosifloxuridine nafalbenamide
    DG00683 Mercaptopurine
      D04931 Mercaptopurine
      D00161 Mercaptopurine
    DG00684 Tioguanine
      D08603 Tioguanine
      D06109 Thioguanine
    D01370 Cladribine
    D00155 Pentostatin
    D01678 Thioinosine
DG01677 Alkylating agent
  DG01678 Nitrogen mustard analog
    DG01720 Isophosphoramide mustard analog
      DG00675 Cyclophosphamide
        D07760 Cyclophosphamide
        D00287 Cyclophosphamide
      D00343 Ifosfamide
      D07252 Trofosfamide
      DG01514 Palifosfamide
        D09364 Palifosfamide
        D10373 Palifosfamide tromethamine
      D03351 Canfosfamide hydrochloride
      D05441 Perfosfamide
    D00266 Chlorambucil
    DG00676 Melphalan
      D00369 Melphalan
      D08173 Melphalan hydrochloride
    DG00677 Chlormethine
      D07671 Chlormethine
      D04872 Mechlorethamine hydrochloride
    D05602 Prednimustine
    DG00678 Bendamustine
      D07501 Bendamustine
      D07085 Bendamustine hydrochloride
      D11661 Bendamustine hydrochloride hydrate
    D06265 Uracil mustard
    DG00724 Estramustine
      D04066 Estramustine
      D02398 Estramustine phosphate sodium
      D06397 Estramustine phosphate sodium hydrate
    D01493 Nitrogen mustard N-oxide hydrochloride
    D05910 Spiromustine
  DG01721 Methanesulfonate derivative
    D00248 Busulfan
    D07253 Treosulfan
    D07071 Mannosulfan
    D01497 Improsulfan tosilate
    D05487 Piposulfan
  DG01723 Ethylene imine
    DG01722 Thiotepa type ethylene imine
      D00583 Thiotepa
      D03036 Azetepa
      D03090 Benzodepa
      D05018 Meturedepa
      D06266 Uredepa
    D07254 Triaziquone
    D01270 Carboquone
    D02965 Apaziquone
    D03774 Diaziquone
  DG01724 Nitrosourea
    D00254 Carmustine
    D00363 Lomustine
    D05822 Semustine
    D05932 Streptozocin
    D07255 Fotemustine
    DG00679 Nimustine
      D08276 Nimustine
      D01059 Nimustine hydrochloride
    D01760 Ranimustine
    D05417 Pentamustine
  DG01725 Epoxide
    D07256 Etoglucid
    D02999 Asperlin
    D04027 Epipropidine
    D06080 Teroxirone
    D06625 Omtriptolide sodium
    D10623 Dianhydrogalactitol
  D02020 Mitobronitol
  D00467 Pipobroman
  D06067 Temozolomide
  DG00680 Dacarbazine
    D00288 Dacarbazine
    D07772 Dacarbazine citrate
  D08939 Laromustine
DG01679 Platinum compound
  D00275 Cisplatin
  D01363 Carboplatin
  D01790 Oxaliplatin
  D05807 Satraplatin
  D01416 Nedaplatin
  D06294 Miriplatin hydrate
  D03723 Dexormaplatin
  D04001 Enloplatin
  D04609 Iproplatin
  D05272 Ormaplatin
  D05911 Spiroplatin
  D06361 Zeniplatin
  D08968 Picoplatin
  D09816 Sevriplatin
  D12159 Imifoplatin

Immunological agent:
DG02019 Interleukin inhibitor
  D03639 Daclizumab
  D03058 Basiliximab
  D02934 Anakinra
  D06635 Rilonacept
  D09214 Ustekinumab
  D02596 Tocilizumab
  D09315 Canakinumab
  D09588 Briakinumab
  D09967 Secukinumab
  D09669 Siltuximab
  D10061 Brodalumab
  D10071 Ixekizumab
  D10161 Sarilumab
  D10080 Sirukumab
  D10438 Guselkumab
  D10400 Tildrakizumab
  D11052 Risankizumab
  D11079 Satralizumab
  D11550 Bimekizumab
  D12066 Spesolimab
  D12487 Olokizumab
  D11123 Mirikizumab
  D12748 Levilimab
  D09190 Anti-human thymocyte immunoglobulin, rabbit
  D01583 Pirfenidone
  D08985 Reslizumab
  D04923 Mepolizumab
  D09874 Benralizumab
  D12169 Depemokimab
  D10354 Dupilumab
  D09979 Tralokinumab
  D09633 Lebrikizumab
  D11080 Nemolizumab
  D04748 Lisofylline
  D06556 Apilimod mesylate
  D08857 Anrukinzumab
  D09615 Fezakinumab
  D09897 Enokizumab
  D09911 Gevokizumab
  D10902 Afasevikumab
  D10912 Brazikumab
  D11127 Tibulizumab
  D11449 Etokimab
  D11759 Isunakinra
  D11999 Itepekimab
  D12278 Izokibep
  D12306 Ordesekimab
  D12370 Lutikizumab
  D12375 Tozorakimab
  D12479 Lusvertikimab
  D12807 Ziltivekimab
  D12929 Vamikibart
  D12985 Ompekimig
  D13049 Pacibekitug
  D13160 Galvokimig
DG03129 Calcineurin inhibitor
  D00184 Cyclosporine
  DG00439 Tacrolimus
    D08556 Tacrolimus
    D00107 Tacrolimus
  D09033 Voclosporin
  D05480 Pimecrolimus
  D10983 Ruclosporin
DG01752 Interferone
  DG01750 Interferon alpha
    D00745 Interferon alfa-2a
    D02745 Interferon alfa-2b
    D03305 Interferon alfa (NAMALWA)
    D04552 Interferon alfa-n1
    D04553 Interferon alfa-n3
  DG01751 Interferon beta
    D00746 Interferon beta-1b
    D03304 Interferon beta
    D04554 Interferon beta-1a
  DG00737 Interferon gamma
    D00747 Interferon gamma-1b
    D03357 Interferon gamma-1a
    D08805 Interferon gamma-n1
  D02744 Interferon alfacon-1
  D02748 Peginterferon alfa-2b
  D02747 Peginterferon alfa-2a
  D08844 Albinterferon alfa-2b
  D10483 Peginterferon beta-1a
  D11027 Ropeginterferon alfa-2b
  D12248 Peginterferon alfacon-2
  D10078 Peginterferon lambda-1a
DG01753 Colony stimulating factor
  DG01781 Granulocyte colony stimulating factor (G-CSF)
    D03235 Filgrastim
    D03247 Lenograstim
    D06889 Pegfilgrastim
    D10242 Lipegfilgrastim
    D10310 Balugrastim
    D11026 Pegteograstim
    D11986 Efbemalenograstim alfa
    D11188 Eflapegrastim
    D03245 Nartograstim
    D05389 Pegnartograstim
    D10447 Pegbovigrastim
  DG01782 Granulocyte macrophage colony-stimulating factors (GM-CSF)
    D05066 Molgramostim
    D05803 Sargramostim
    D05712 Regramostim
  D02937 Ancestim
  D04695 Leridistim
  D05036 Milodistim

Antidiabetic agent:
DG01636 Insulin preparation
  DG01802 Human insulin
    D03230 Insulin human
    D04541 Insulin human, isophane
    D04542 Insulin human zinc
    D04543 Insulin human zinc, extended
    D04547 Insulin, isophane
    D04550 Insulin zinc, prompt
    D04551 Insulin zinc
    D05622 Proinsulin human
    D08080 Insulin injection, biphasic isophane
  DG01796 Insulin analog, fast-acting
    D04477 Insulin lispro
    D04475 Insulin aspart
    D04540 Insulin glulisine
  DG01797 Insulin analog, long-acting
    D03250 Insulin glargine
    D04539 Insulin detemir
    D09727 Insulin degludec
    D12358 Insulin icodec
    D10473 Insulin peglispro
    D13028 Insulin efsitora alfa
  D00085 Insulin
  D10570 Insulin degludec and insulin aspart (genetical recombination)
  DG03229 Combination of insulin analog and GLP-1 receptor agonist
    D11034 Insulin glargine and lixisenatide
    D11567 Insulin degludec and liraglutide
DG01685 Insulin sensitizer
  DG01684 Biguanide antidiabetic
    DG00112 Phenformin
      D08351 Phenformin
      D08352 Phenformin hydrochloride
    DG00113 Metformin
      D04966 Metformin
      D00944 Metformin hydrochloride
    DG00114 Buformin
      D00595 Buformin
      D02206 Buformin hydrochloride
    D04103 Etoformin hydrochloride
  DG01795 PPAR gamma agonist
    DG01683 Thiazolidinedione type PPAR agonist
      D00395 Troglitazone
      DG00116 Rosiglitazone
        D08491 Rosiglitazone
        D00596 Rosiglitazone maleate
      DG00117 Pioglitazone
        D08378 Pioglitazone
        D00945 Pioglitazone hydrochloride
      D11923 Lobeglitazone
      DG03060 Leriglitazone
        D11603 Leriglitazone
        D11604 Leriglitazone hydrochloride
      D03493 Ciglitazone
      D03653 Darglitazone sodium
      D03941 Edaglitazone sodium
      D03996 Englitazone sodium
      D05150 Netoglitazone
      D05739 Rivoglitazone
    DG01732 Non-thiazolidinedione type PPAR agonist
      D12484 Carfloglitazar
      D01274 Tesaglitazar
      D01971 Reglitazar
      D04132 Farglitazar
      D05091 Muraglitazar
      D05397 Peliglitazar
      D06647 Sodelglitazar
      D08845 Aleglitazar
      D08949 Naveglitazar
      D09350 Indeglitazar
    D09579 Arhalofenate
DG01508 Sulfonylurea receptor agonist
  DG01734 Sulfonylurea
    D00336 Glyburide
    D00271 Chlorpropamide
    DG00115 Tolbutamide
      D00380 Tolbutamide
      D06177 Tolbutamide sodium, sterile
    D02427 Glibornuride
    D00379 Tolazamide
    D02425 Carbutamide
    D00335 Glipizide
    D02430 Gliquidone
    D01599 Gliclazide
    D07117 Metahexamide
    D07118 Glisoxepide
    D00593 Glimepiride
    D00219 Acetohexamide
    D01799 Glyclopyramide
    D02426 Glycyclamide
    D02428 Glisentide
    D02429 Glisolamide
    D04322 Gliamilide
    D04354 Glyhexamide
    D04355 Glyoctamide
    D04356 Glyparamide
    D06186 Tolpyrramide
  D01356 Glymidine sodium
  DG01735 Glinide
